Omite
Chrysemys picta, Comparative Toxicogenomics Database, MeSH C002771

Interactions in context:
- Omite binds to and results in increased activity of AR protein (PMID 33049310)
- Omite binds to and results in increased activity of ESR1 protein (PMID 33049310)
- Omite binds to and results in increased activity of THRA protein (PMID 33049310)
